Cyp2c54 (MGI:MGI:3642960)
GO-CAM causal activity model. Organism: Mus musculus.

Annotated activities:
- Cyp2c54 has arachidonate epoxygenase activity [direct assay: PMID 15102943]
- Cyp2c54 has linoleic acid epoxygenase activity [direct assay: PMID 15102943]
- Cyp2c54 acts causally upstream of or within arachidonate metabolic process [direct assay: PMID 15102943]
- Cyp2c54 acts causally upstream of or within linoleic acid metabolic process [direct assay: PMID 15102943]